phosphopantothenoylcysteine decarboxylase

Organism: Saccharomyces cerevisiae S288C

Subunits:
Coenzyme A biosynthesis protein 3 (CAB3, UniProt P36076). Component of the phosphopantothenoylcysteine decarboxylase (PPCDC) involved in the coenzyme A synthesis.
Phosphopantothenoylcysteine decarboxylase subunit VHS3 (VHS3, UniProt Q08438). Component of the phosphopantothenoylcysteine decarboxylase (PPCDC) involved in the coenzyme A synthesis. Acts as an inhibitory subunit of protein phosphatase PPZ1, which is involved in many cellular processes such as G1-S transition or salt tolerance.
Phosphopantothenoylcysteine decarboxylase subunit SIS2 (SIS2, UniProt P36024). Component of the phosphopantothenoylcysteine decarboxylase (PPCDC) involved in the coenzyme A synthesis. Acts as an inhibitory subunit of protein phosphatase PPZ1, which is involved in many cellular processes such as G1-S transition or salt tolerance. Also modulates the expression of the ENA1 ATPase.

Reactions catalysed:
4'-Phosphopantothenoylcysteine + Hydrogen Ion => Carbon dioxide + 4'-phosphopantetheine